peptidoglycan glycosyltransferase
KEGG ortholog K05837
Symbol: rodA, mrdB
EC: 2.4.99.28

## Pathways
Peptidoglycan biosynthesis (map00550)

## Functional classification
KEGG Orthology (KO) > Brite Hierarchies > Protein families: metabolism > Glycosyltransferases
KEGG Orthology (KO) > Brite Hierarchies > Protein families: metabolism > Peptidoglycan biosynthesis and degradation proteins
KEGG Orthology (KO) > Brite Hierarchies > Protein families: genetic information processing > Chromosome and associated proteins
Enzymes > 2. Transferases > 2.4  Glycosyltransferases > 2.4.99  Transferring other glycosyl groups > 2.4.99.28  peptidoglycan glycosyltransferase
Glycosyltransferases > Polysaccharide > Bacterial polysaccharide (excluding LPS)
Peptidoglycan biosynthesis and degradation proteins > Peptidoglycan biosynthesis and degradation > Glycosyltransferase
Chromosome and associated proteins > Prokaryotic type > Chromosome partitioning proteins > Other chromosome partitioning proteins

## Genes in model organisms
Escherichia coli K-12 MG1655: mrdB
Bacillus subtilis subsp. subtilis 168: rodA
Pseudomonas aeruginosa PAO1: rodA

## Cross-references
COG: COG0772
GO: 0008955
TC: 2.A.103.1
CAZy: GT119

## References
Vats P et al. Assembly of the MreB-associated cytoskeletal ring of Escherichia coli. Mol Microbiol 72:170-82 (2009) doi:10.1111/j.1365-2958.2009.06632.x
Matsuzawa H et al. Nucleotide sequence of the rodA gene, responsible for the rod shape of Escherichia coli: rodA and the pbpA gene, encoding penicillin-binding protein 2, constitute the rodA operon. J Bacteriol 171:558-60 (1989) PMID:2644207
Nygaard R et al. Structural basis of peptidoglycan synthesis by E. coli RodA-PBP2 complex. Nat Commun 14:5151 (2023) doi:10.1038/s41467-023-40483-8
Sjodt M et al. Structure of the peptidoglycan polymerase RodA resolved by evolutionary coupling analysis. Nature 556:118-121 (2018) doi:10.1038/nature25985
Emami K et al. RodA as the missing glycosyltransferase in Bacillus subtilis and antibiotic discovery for the peptidoglycan polymerase pathway. Nat Microbiol 2:16253 (2017) doi:10.1038/nmicrobiol.2016.253
